Curated chemical-gene interactions, Comparative Toxicogenomics Database
Organism: organism not stated

Interactions in context:
- the compound binds to and results in increased activity of DRD1 protein (PMID 15138661)
- the compound binds to and results in decreased activity of DRD2 protein (PMID 15138661)

Compound: LEK 8829 (MeSH C090111)
